MNXR133433: isochorismatase

Reaction: 4-Cyclohexene-3-hydroxy-1-carboxylic acid (MNXM166346) + pyruvate (MNXM23) = cis-3-((1-Carboxyethenyl)oxy)-4-cyclohexene-1-carboxylic acid (MNXM167441) + H2O (WATER)
Not balanced or not checked.
Compounds:
- 4-Cyclohexene-3-hydroxy-1-carboxylic acid (MNXM166346; sabiorkM:22877)
- pyruvate (MNXM23; chebi:15361), C3H3O3, charge -1, SMILES CC(=O)C(=O)[O-]
- cis-3-((1-Carboxyethenyl)oxy)-4-cyclohexene-1-carboxylic acid (MNXM167441; sabiorkM:22841)
- H2O (WATER; mnx:WATER), H2O, charge 0, SMILES [H]O[H]
EC numbers: 3.3.2.1 (isochorismatase)

The same reaction in each source database:
- SABIO-RK 7724: H2O + cis-3-((1-Carboxyethenyl)oxy)-4-cyclohexene-1-carboxylic acid = Pyruvate + 4-Cyclohexene-3-hydroxy-1-carboxylic acid
